adnpa (ZFIN:ZDB-GENE-061215-112)
GO-CAM causal activity model. Organism: Danio rerio.

Annotated activities:
- adnpa acts causally upstream of or within erythrocyte maturation [mutant phenotype: PMID 23071114]